# Relatlimab (USAN)
KEGG drug D11350

Properties:
Formula: C6472H9922N1710O2024S38
Exact mass: 145197.5424
Mol weight: 145286.80
Type: Monoclonal antibody

Efficacy:
Antineoplastic, Immune checkpoint inhibitor

Targets:
LAG3 (CD223)

Class:
Antineoplastic
DG02938  Immune checkpoint inhibitor

Classification:
Drug groups > Antineoplastic > DG02938  Immune checkpoint inhibitor
Target-based classification of drugs > Cell surface molecules and ligands > Other cell surface molecules > Immune checkpoints > LAG3 (CD223)

Comment:
Product (mixture): D12334<US>

Cross-references:
CAS: 1673516-98-7
PubChem: 384585328
